Kinetic measurements of one enzymatic reaction
Lilium longiflorum: mannosylglycoprotein endo-beta-mannosidase (EC 3.2.1.152).
  - forward direction; pH 5, 37 °C; Km(Man-alpha(1-6)Man-beta(1-4)GlcNAc-beta(1-4)GlcNAc-peptide) 7.5e-05 M
Also curated for: Lilium longiflorum EC 3.2.1.152 mannosylglycoprotein endo-beta-mannosidase (PMID 15713887).

Reaction: H2O + Man-alpha(1-6)Man-beta(1-4)GlcNAc-beta(1-4)GlcNAc-peptide <-> Man-alpha(1-6)Man + GlcNAc-beta(1-4)GlcNAc-peptide (SABIO-RK)
MetaNetX Reaction: MNXR131933